Reaction class: C0-C5a:O0+*+*-*+N1a+N1b:O0-O5a
KEGG reaction class RC02805 (atom-type changes at the reaction centre, the different atoms and the matched atoms)

Substrate-product pairs:
* CO2 / (S)-Ureidoglycolate

Reactions:
* (S)-Ureidoglycolate + H2O <=> Glyoxylate + 2 Ammonia + CO2 (R00469)

Pathways:
* Purine metabolism (rn00230)
* Microbial metabolism in diverse environments (rn01120)

Orthologs:
* ureidoglycolate amidohydrolase [EC:3.5.1.116] (K18151)
